RHEA:80919: 17,18-epoxy-17-hydroxycur-19-ene N-malonyltransferase

Enzyme classification: EC 2.3.1.325, 17,18-epoxy-17-hydroxycur-19-ene N-malonyltransferase
Equation: 17,18-epoxy-17-hydroxycur-19-ene + malonyl-CoA = prestrychnine + CoA
Left side:
- 17,18-epoxy-17-hydroxycur-19-ene [17,18-epoxy-17-hydroxycur-19-ene(1+)]: CHEBI:231746; formula C19H23N2O2, charge 1; SMILES OC1OCC=C2C[NH+]3CC[C@]45c6ccccc6N[C@H]4[C@H]1[C@H]2C[C@H]35
- malonyl-CoA [malonyl-CoA(5−)]: CHEBI:57384; formula C24H33N7O19P3S, charge -5; SMILES CC(C)(COP(=O)([O-])OP(=O)([O-])OC[C@H]1O[C@@H](n2cnc3c(N)ncnc32)[C@H](O)[C@@H]1OP(=O)([O-])[O-])[C@@H](O)C(=O)NCCC(=O)NCCSC(=O)CC(=O)[O-]
Right side:
- prestrychnine [N-malonamoyl-Wieland-Gumlich aldehyde zwitterion]: CHEBI:231748; formula C22H24N2O5, charge 0; SMILES O=C([O-])CC(=O)N1c2ccccc2[C@@]23CC[NH+]4CC5=CCOC(O)[C@@H]([C@H]12)[C@H]5C[C@H]43
- CoA [coenzyme A(4−)]: CHEBI:57287; formula C21H32N7O16P3S, charge -4; SMILES CC(C)(COP(=O)([O-])OP(=O)([O-])OC[C@H]1O[C@@H](n2cnc3c(N)ncnc32)[C@H](O)[C@@H]1OP(=O)([O-])[O-])[C@@H](O)C(=O)NCCC(=O)NCCS
Reaction SMILES (left to right): [H][C@@]12NC3=CC=CC=C3[C@@]13CC[NH+]1CC4=CCOC(O)[C@]2([H])[C@@]4([H])C[C@]13[H].CC(C)(COP(=O)([O-])OP(=O)([O-])OC[C@H]1O[C@@H](N2C=NC3=C2N=CN=C3N)[C@H](O)[C@@H]1OP(=O)([O-])[O-])[C@@H](O)C(=O)NCCC(=O)NCCSC(=O)CC(=O)[O-]>>[H][C@]12C(O)OCC=C3C[NH+]4CC[C@@]5(C6=CC=CC=C6N(C(=O)CC(=O)[O-])[C@]51[H])[C@]4([H])C[C@@]32[H].CC(C)(COP(=O)([O-])OP(=O)([O-])OC[C@H]1O[C@@H](N2C=NC3=C2N=CN=C3N)[C@H](O)[C@@H]1OP(=O)([O-])[O-])[C@@H](O)C(=O)NCCC(=O)NCCS
Status: approved, chemically balanced.
Cross-references: MetaCyc RXN-22116; KEGG R13334

Enzymes curated in Swiss-Prot (1 proteins, 1 organisms):
- Strychnos nux-vomica (Poison nut) (Strychnine tree): AT, 17,18-epoxy-17-hydroxycur-19-ene N-malonyltransferase (P0DO84; physiological direction left-to-right; experimental; PMID:35794473)

Literature: PMID:35794473
